Organism: Homo sapiens
Source: scConnect, family

Members (9):
1. PRKACA, PRKACB, PRKACG, PRKAR1A, PRKAR1B, PRKAR2A, PRKAR2B, PRKX, PRKY

Category: Protein kinase A (PKA) family